Inhibition of CYP26B1 activity leads to Increased all-trans retinoic acid concentration
Key event relationship 3778, AOP-Wiki
Upstream event: Inhibition of CYP26B1 activity
Downstream event: Increased all-trans retinoic acid concentration

Part of:
- Inhibition of CYP26B1 activity in fetal testis leading to reduced fertility (AOP 400)